One subsystem of OptFlux repository model iOG654, a genome-scale metabolic model of Natronomonas pharaonis: 10 reactions.
The model file names no subsystems; reactions are grouped by the subsystem or pathway that their identifiers have in BiGG, VMH, KEGG or MetaCyc, so a group may be only a fragment of its pathway.

1. 5-Amino-2-oxopentanoate:2-oxoglutarate aminotransferase
   L-Histidinol phosphate + 2-Oxoglutarate + H+ <-> 3-(Imidazol-4-yl)-2-oxopropyl phosphate + L-Glutamate  (intracellular)

2. 2.4.2.-
   1-(5'-Phosphoribosyl)-5-amino-4-imidazolecarboxamide + L-Glutamate + D-erythro-1-(Imidazol-4-yl)glycerol 3-phosphate + H+ <-> N-(5'-Phospho-D-1'-ribulosylformimino)-5-amino-1-(5''-phospho-D- + L-Glutamine  (intracellular)

3. N-(5'-Phospho-D-ribosylformimino)-5-amino-1-
   5-(5-Phospho-D-ribosylaminoformimino)-1-(5-phosphoribosyl)- <-> N-(5'-Phospho-D-1'-ribulosylformimino)-5-amino-1-(5''-phospho-D-  (intracellular)

4. D-erythro-1-(Imidazol-4-yl)glycerol 3-phosphate hydro-lyase
   D-erythro-1-(Imidazol-4-yl)glycerol 3-phosphate <-> 3-(Imidazol-4-yl)-2-oxopropyl phosphate + H2O  (intracellular)

5. L-Histidinol-phosphate phosphohydrolase
   L-Histidinol phosphate + H2O + H+ <-> L-Histidinol + Orthophosphate  (intracellular)

6. L-Histidinol:NAD+ oxidoreductase
   L-Histidinol + NAD+ <-> L-Histidinal + NADH + 2 H+  (intracellular)

7. L-Histidinal:NAD+ oxidoreductase
   L-Histidinal + H2O + 2 NAD+ <-> L-Histidine + 2 NADH  (intracellular)

8. Phosphoribosyl-ATP pyrophosphohydrolase
   Phosphoribosyl-ATP + H2O <-> Phosphoribosyl-AMP + Pyrophosphate + 2 H+  (intracellular)

9. Phosphoribosyl-AMP 1,6-hydrolase
   Phosphoribosyl-AMP + H2O <-> 5-(5-Phospho-D-ribosylaminoformimino)-1-(5-phosphoribosyl)-  (intracellular)

10. 1-(5-Phospho-D-ribosyl)-ATP:pyrophosphate phosphoribosyl-transferase
   Phosphoribosyl-ATP + Pyrophosphate + H+ <-> ATP + 5-Phospho-alpha-D-ribose 1-diphosphate  (intracellular)

Subsystem: Histidine metabolism